# C1y-C1y:*-*:C1y+C5x+O1a-C1y+C5x+O1a
KEGG reaction class RC01519 (atom-type changes at the reaction centre, the different atoms and the matched atoms)

Substrate-product pairs:
UDP-2-acetamido-2,6-dideoxy-beta-L-arabino-hexos-4-ulose / UDP-2-acetamido-2,6-dideoxy-beta-L-lyxo-4-hexulose
2-epi-5-epi-Valiolone / 5-epi-Valiolone
dTDP-4-oxo-6-deoxy-D-glucose / dTDP-4-oxo-6-deoxy-D-allose
2-epi-5-epi-Valiolone 7-phosphate / 5-epi-Valiolone 7-phosphate

Reactions:
UDP-2-acetamido-2,6-dideoxy-beta-L-arabino-hexos-4-ulose <=> UDP-2-acetamido-2,6-dideoxy-beta-L-lyxo-4-hexulose (R12553)
2-epi-5-epi-Valiolone <=> 5-epi-Valiolone (R11079)
dTDP-4-oxo-6-deoxy-D-glucose <=> dTDP-4-oxo-6-deoxy-D-allose (R06437)
2-epi-5-epi-Valiolone 7-phosphate <=> 5-epi-Valiolone 7-phosphate (R11081)

Pathways:
Polyketide sugar unit biosynthesis (rn00523)
Acarbose and validamycin biosynthesis (rn00525)
Biosynthesis of various nucleotide sugars (rn00541)
Metabolic pathways (rn01100)
Biosynthesis of secondary metabolites (rn01110)
Biosynthesis of nucleotide sugars (rn01250)

Orthologs:
dTDP-4-dehydro-6-deoxy-D-glucose 3-epimerase [EC:5.1.3.27] (K13312)
UDP-2-acetamido-2,6-beta-L-arabino-hexul-4-ose reductase [EC:1.1.1.367] (K19068)
dTDP-4-dehydro-6-deoxy-D-glucose 3-epimerase [EC:5.1.3.27] (K19855)
2-epi-5-epi-valiolone 7-phosphate 2-epimerase [EC:5.1.3.35] (K19974)
2-epi-5-epi-valiolone epimerase [EC:5.1.3.33] (K20431)
